B3GAT1
Organism: Homo sapiens
Identifier: Q9P2W7
Protein name: Galactosylgalactosylxylosylprotein 3-beta-glucuronosyltransferase 1

Regulation collected from pathway and interaction resources:
Signalling regulators without a cited paper, each activates B3GAT1: INHBE [Wang]
AR (Androgen receptor) regulates transcription of B3GAT1 [HTRIdb; PMID 20610535]
E2F4 (Transcription factor E2F4) regulates transcription of B3GAT1 [HTRIdb; PMID 17531812]
Binding partners, no direction known: B3GAT1 [HINT, HPRD; PMID 14993226]

Intercellular roles and location: ecm, extracellular, intracellular, secreted, transmembrane